EC 2.1.1.131: precorrin-3B C(17)-methyltransferase

Other names: precorrin-3B C17-methyltransferase; precorrin-3 methylase; precorrin-3 methyltransferase
Class: Transferases (EC 2.-.-.-) > Transferring one-carbon groups (EC 2.1.-.-) > Methyltransferases (EC 2.1.1.-)
Reaction catalysed:
- precorrin-3B + S-adenosyl-L-methionine = precorrin-4 + S-adenosyl-L-homocysteine + 3 H(+)
Rhea reactions: precorrin-3B + S-adenosyl-L-methionine = precorrin-4 + S-adenosyl-L-homocysteine + 3 H(+) (RHEA:12761)
Comments:
- The enzyme, which participates in the aerobic (late cobalt insertion) pathway of adenosylcobalamin biosynthesis, catalyzes a crucial reaction where the tetrapyrrole ring contracts as a result of methylation of C-17.
- See EC 2.1.1.272 for the corresponding enzyme that participates in the anaerobic cobalamin biosynthesis pathway.
Pathways recorded on its proteins:
- Cofactor biosynthesis; adenosylcobalamin biosynthesis; cob(II)yrinate a,c-diamide from precorrin-2 (aerobic route) (7)

Swiss-Prot proteins (4 in 4 organisms):
- Mycobacterium bovis (strain ATCC BAA-935 / AF2122/97): cobIJ (P66878)
- Mycobacterium tuberculosis (strain ATCC 25618 / H37Rv): cobIJ (P9WGB3)
- Mycobacterium tuberculosis (strain CDC 1551 / Oshkosh): cobIJ (P9WGB2)
- Sinorhizobium sp: cobJ (P21640)
